Organism: Pseudomonas aeruginosa PAO1
Location: Cytoplasmic Membrane
General function: transition metal ion transport

## Gene Ontology
Component: integral component of membrane
Process: transition metal ion transport

Protein: hypothetical protein (PA4532)